Free fatty acids (FFAs) induce hepatocyte apoptosis
Molecular Mechanisms of Lipotoxicity in Nonalcoholic Fatty Liver Disease. Harmeet Malhi, et al. Semin Liver Dis. ;28(4):360-369. PMC2908270, F1

Free fatty acids (FFAs) induce hepatocyte apoptosis. FFAs can modulate both the extrinsic and the intrinsic pathways of hepatocyte apoptosis. The saturated fatty acids, palmitic acid and stearic acid, lead to c-jun N-terminal kinase (JNK) dependent activation of the proapoptotic protein Bax, which then leads to mitochondrial permeabilization with release of cytochrome c, activation of effector caspases, and apoptosis. Palmitic acid can also activate the lysosomal pathway of apoptosis, via Bax activation and Bax-dependent lysosomal permeabilization. Furthermore, palmitic acid and stearic acid activate protein phosphatase 2A (PP2A) leading to activation of FoxO3a, and transcriptional activation of the proapoptotic protein Bim. The monounsaturated fatty acid, oleic acid, which is minimally toxic per se, imparts sensitivity to the death receptor mediated extrinsic pathway of apoptosis. Fas and TRAIL-R2 expression is induced by oleic acid treatment. TRAIL-R2 expression is under the transcriptional control of JNK in oleic acid treated cells. This sensitizes fatty hepatocytes to circulating Fas or TRAIL.

Possible Homo sapiens genes, matched automatically to the figure's text: BCL2L11, FAS, MAPK9, CASP2, CASP4, CASP12, CASP1, MAPK8, CASP3, CASP5, CASP9, MAPK10, TNFSF10, CASP8, CASP7, CASP10, CASP6, CASP14
